Automatic matches of the figure's words to Homo sapiens gene names (unchecked): F9, TAS2R38, PTCH1, RET, CCDC6, MYC, KRAS, HRAS, NRAS, KAT2B, TAM, STIM1

Caption: Metabolic reprogramming induced by genetic alterations and interactions with the tumor microenvironment in thyroid cancer. Thyroid cancer cells manifest distinct metabolic changes, such as elevated glycolysis (the Warburg effect) and alterations in crucial metabolic pathways, contributing to therapeutic resistance and oncogenic progression. These metabolic shifts are influenced by genetic alterations, including the BRAFV600E mutation, RET/papillary thyroid cancer (PTC) rearrangements, MYC overexpression, and RAS mutations. The tumor microenvironment (TME), comprising diverse cellular components such as cancer-associated fibroblasts (CAFs), extracellular matrix (ECM), endothelial cells, and immune cells, plays a pivotal role in tumor progression and response to therapy. A dynamic metabolic crosstalk within the TME is essential for tumor development. The metabolic reprogramming of immune cells significantly affects their anti-tumor activity. Understanding these complex interactions is crucial for developing targeted cancer therapies. OXPHOS, oxidative phosphorylation; PPP, pentose phosphate pathway; NK, natural killer; TAM, tumor-associated macrophage
Paper: Metabolic Reprogramming in Thyroid Cancer. Sang-Hyeon Ju, et al. Endocrinol Metab (Seoul). 2024 Jun;39(3). PMC11220218, F2
Pathway figure: Metabolic reprogramming induced by genetic alterations and interactions with the tumor microenvironment in thyroid cancer
